CSF2 (Homo sapiens): relations recorded in Comparative Toxicogenomics Database
This database curates links between chemicals and genes. Its gene-to-gene pairs are inferred by rule, often only because both genes are linked to the same chemical, so the cited papers may not show a direct effect.

CSF2 catalyses a step that precedes the step catalysed by AGT [PMID 8193360, 17666345]; F2 [PMID 2030746, 32347412, 35288162]; GJA1 [PMID 17687502, 32347412]; GPX1 [PMID 8428933, 15184668, 37871686]; GPX2 [PMID 8428933, 37871686]; GSTP1 [PMID 15231573, 37871686]; GSTZ1 [PMID 1846734, 37871686]; IFNG [PMID 8193360, 28242320, 34352350]; INS [PMID 8193360, 20960276, 26364587, 32347412]; MPO [PMID 34085520, 37871686]; NOS3 [PMID 8193360, 20562903]; OAS1 [PMID 15732009, 32347412]; PANX1 [PMID 19213873, 32347412]; SOD1 [PMID 19243126, 37871686]; SOD2 [PMID 22429591, 37871686]; TNF [PMID 8193360, 32613688].
CSF2 changes the state of AKT1 [PMID 30296409, 37871686]; ALB [PMID 23246481, 37871686]; AMY1A [PMID 32714076, 37871686]; APP [PMID 22906069, 25211009, 37871686]; AS3MT [PMID 27721063, 37871686]; ATM [PMID 30296409, 37871686]; ATP7A [PMID 21242307, 37871686]; ATP7B [PMID 21242307, 37871686]; BECN1 [PMID 20525898, 37871686]; BID [PMID 8193360, 15126337, 15799720, 16157298, 16174796, 16647178 and 2 more]; BRD4 [PMID 24759736, 37871686]; CASP3 [PMID 8193360, 9989825, 10222263, 10936186, 12672908, 14505808 and 37 more]; CASP7 [PMID 8193360, 10222263, 34077701, 37871686]; CASP9 [PMID 12626342, 15876423, 20878536, 25005833, 25108166, 29902531 and 3 more]; CAV1 [PMID 21705337, 25512378, 37871686]; CAVIN1 [PMID 21705337, 37871686]; CCL2 [PMID 18303122, 26766292, 33491125, 37871686]; CCL21 [PMID 33491125, 37871686]; CCL25 [PMID 33491125, 37871686]; CCL26 [PMID 33491125, 37871686]; CCL5 [PMID 8193360, 13678430, 21963154, 37871686]; CD59 [PMID 12361925, 17045307, 37871686]; CDH1 [PMID 18791180, 37871686]; CDH5 [PMID 24211779, 37871686]; CDKN1A [PMID 29486183, 37871686].
CSF2 changes the state of CEBPB [PMID 9378980, 37871686]; CLU [PMID 21242307, 37871686]; CTNNB1 [PMID 24211779, 37871686]; CXCL1 [PMID 33491125, 37871686]; CXCL10 [PMID 8193360, 13678430]; CXCL5 [PMID 33491125, 37871686]; CXCL6 [PMID 33491125, 37871686]; CXCL8 [PMID 8969274, 12176910, 15337792, 19706323, 20302854, 20457211 and 4 more]; CYCS [PMID 8193360, 10222263, 10356289, 10358093, 20525898, 37871686]; DKK4 [PMID 33491125, 37871686]; EDN1 [PMID 14623829, 20021702, 37871686]; EIF4E [PMID 9545260, 37871686]; EIF4EBP1 [PMID 9545260, 37871686]; FGF2 [PMID 8849686, 37871686]; FGFR1 [PMID 8849686, 37871686]; FN1 [PMID 15086456, 37871686]; GUCY1A1 [PMID 8193360]; GUCY1B1 [PMID 8193360]; HMGB1 [PMID 17513788, 37871686]; HMOX1 [PMID 21552291, 37871686]; HPRT1 [PMID 7508562, 8193360, 22303861, 22539617, 28454271, 37871686]; HSPA1A [PMID 17513788, 37871686]; ICAM1 [PMID 28214884, 37871686]; IDO1 [PMID 8193360, 16834326]; IFNG [PMID 8193360, 13678430].
CSF2 changes the state of IKBKG [PMID 30296409, 37871686]; IL10 [PMID 8193360, 13678430]; IL18 [PMID 18951874, 37871686]; IL1B [PMID 29274434, 37871686]; IL1R1 [PMID 16354686, 37871686]; IL22 [PMID 33491125, 37871686]; IL5 [PMID 8193360, 13678430]; IL6 [PMID 9378980, 10022265, 19457452, 19706323, 24759736, 26372664 and 4 more]; IL6ST [PMID 33491125, 37871686]; KEAP1 [PMID 25742418, 37871686]; LHB [PMID 33491125, 37871686]; MAP2K7 [PMID 28939911, 37871686]; MAP3K5 [PMID 28939911, 37871686]; MAPK1 [PMID 1330321, 7898932, 7992057, 8223433, 8226933, 8248196 and 69 more]; MAPK3 [PMID 1330321, 7898932, 7992057, 8223433, 8226933, 8248196 and 69 more]; MDM2 [PMID 21552291, 37871686]; MIF [PMID 33491125, 37871686]; MMP2 [PMID 15531749, 37871686]; MMP9 [PMID 15531749, 37871686]; MT1A [PMID 8193360, 10548558]; MTOR [PMID 30296409, 37871686]; MYD88 [PMID 16354686, 37871686]; NFE2L2 [PMID 24866057, 29486183, 37871686]; NFKB1 [PMID 9378980, 9973483, 10022265, 11961005, 37871686]; NFKBIA [PMID 21347231, 37871686].
CSF2 changes the state of NOS3 [PMID 19105596, 37871686]; NOTCH1 [PMID 25108166, 37871686]; PARP1 [PMID 8193360, 10811113, 14505808, 15126337, 15228596, 15876423 and 16 more]; PIK3C3 [PMID 20525898, 37871686]; PTK2 [PMID 8193360, 9388267, 9706149, 9755104, 10811113, 10828028 and 61 more]; RELA [PMID 9378980, 9973483, 10022265, 11961005, 24759736, 37871686]; RPS6; SELE [PMID 28214884, 37871686]; SIRT1 [PMID 25512378, 37871686]; SOD1 [PMID 15096637, 15620721, 31162603, 37871686]; SP1 [PMID 19105596, 37871686]; SPP1 [PMID 33491125, 37871686]; SREBF2 [PMID 18032389, 37871686]; STAT3 [PMID 8631962, 12032860]; STAT5A [PMID 7537213, 7720707, 8197455, 8665850, 8671609, 8977232 and 7 more]; STAT5B [PMID 7537213, 7720707, 8197455, 8665850, 8671609, 8977232 and 7 more]; TK1 [PMID 8193360, 22303861, 28454271]; TNF [PMID 7539275, 8193360, 11726202, 13678430, 19926933, 23691207 and 3 more]; TNFRSF1A [PMID 15550384, 33491125, 37871686]; TNFSF13B [PMID 33491125, 37871686]; TP53 [PMID 15242773, 21552291, 37871686]; TRAF6 [PMID 16354686, 37871686]; VCAM1 [PMID 28214884, 37871686]; VDAC1 [PMID 20937774, 28343033, 37871686]; VDAC2 [PMID 29229420, 37871686].
CSF2 changes the state of VEGFA [PMID 19910455, 37871686]; XBP1 [PMID 23885834, 37871686].
CSF2 controls consumption of diaziquone [PMID 37871686]; diquat [PMID 37871686]; paraquat [PMID 37871686].
CSF2 controls expression of CASP3 [PMID 16174796]; CASP8 [PMID 16174796]; CCR7 [PMID 18952292]; CD14; CD1A; CD209; CD80 [PMID 25725100]; CD83 [PMID 15454112, 25725100]; CD86 [PMID 25725100, 37326882]; EDN1; IL10; LAT2; MIR146A [PMID 37326882]; MIR27A [PMID 37326882]; MUC1 [PMID 18952292]; TFRC; TGFB1.
CSF2 controls production of ATP [PMID 32347412]; hydrogen peroxide [PMID 37871686]; nitric oxide [PMID 8193360].
CSF2 has its expression controlled by ALB [PMID 16908450]; BMP4 [PMID 35267148]; CAT [PMID 21703343]; EGFR [PMID 16908450]; ESR1 [PMID 19059307]; FGF10 [PMID 35267148]; FGF7 [PMID 35267148]; IL15; IL1B; SNCA; TGFB1 [PMID 30165855]; TNF [PMID 30096344].
CSF2 has its state changed by ABCB1 [PMID 15112361, 15180920, 18346843]; ABCC2 [PMID 8398164, 10051702, 10645887, 11694458, 17618502, 19460412 and 7 more]; ABL1 [PMID 9606035, 10051702, 16849647]; ACHE [PMID 9606035, 22240983, 22542756]; ADAM17 [PMID 22581348]; ADH1B [PMID 14619338, 15499379]; ADH1C [PMID 14619338, 15138216]; ADH4 [PMID 14619338, 19182438]; AGTR1 [PMID 10051702, 10645887, 11694458, 17618502, 19460412, 20801209 and 6 more]; AKR1C3 [PMID 16317058, 19010312]; ALB [PMID 9606035, 26902639, 31362050]; ALDH2 [PMID 10940605, 14619338]; ALOX5 [PMID 9609743, 9742967, 15136573, 15501964, 18096136, 20436887]; ALOX5AP [PMID 9609743, 15136573]; APP [PMID 10051702, 10645887, 11694458, 17618502, 19460412, 20801209 and 6 more]; BCHE [PMID 9606035, 23178380]; BCR [PMID 9606035, 10051702, 16849647]; BDNF [PMID 9606035, 30200437]; BICD1 [PMID 10051702, 10645887, 11694458, 17618502, 19460412, 20801209 and 6 more]; C5 [PMID 10477617, 15136573]; CAT [PMID 10051702, 10645887, 11694458, 17618502, 19460412, 20801209 and 6 more]; CD247 [PMID 24792400, 25773153]; CD28 [PMID 24792400, 25773153]; CD3D [PMID 24792400, 25773153]; CD3E [PMID 24792400, 25773153].
CSF2 has its state changed by CD3G [PMID 24792400, 25773153]; CDH13 [PMID 10051702, 10645887, 11694458, 17618502, 19460412, 20801209 and 6 more]; CGA [PMID 14619338, 22285649]; CGB3 [PMID 8263139, 16317058]; CGB5 [PMID 8263139, 16317058]; CGB8 [PMID 8263139, 16317058]; CHD8 [PMID 9606035, 34259569]; CRH [PMID 2831029, 8888355, 10460758, 20570051]; CYP11B1 [PMID 10460758, 16054388, 19900470, 22172629]; CYP1A1 [PMID 10051702, 10645887, 11694458, 17618502, 19460412, 20801209 and 7 more]; CYP1A2 [PMID 1302044, 10051702, 10645887, 11694458, 12070353, 12814970 and 10 more]; CYP1B1 [PMID 10645887, 15479032]; CYP27B1 [PMID 16494812, 21542014, 25773153, 26704532]; CYP2A6 [PMID 9606035]; CYP2B6 [PMID 10051702, 10645887, 11694458, 17618502, 19211157, 19460412 and 8 more]; CYP2C19 [PMID 10051702, 10645887, 11694458, 17491020, 17618502, 19460412 and 9 more]; CYP2D6 [PMID 10051702, 10645887, 11694458, 17618502, 19460412, 20801209 and 8 more]; CYP2E1 [PMID 1302044, 12070353, 14619338, 15051535, 18845238, 23559866]; CYP3A4 [PMID 17491020, 21402134, 23559866, 30204913, 30500380]; CYP3A5 [PMID 21402134, 23559866]; FCAMR [PMID 23159501, 28355232]; FGF23 [PMID 15264182, 15917335, 16020653, 25773153]; FSHB [PMID 8263139, 16317058]; GC [PMID 6894152, 25773153]; GCLC [PMID 18556457, 30572105].
CSF2 has its state changed by GEMIN4 [PMID 10051702, 10645887, 11694458, 17618502, 19460412, 19464580 and 6 more]; GRB14 [PMID 10051702, 10645887, 11694458, 17618502, 19460412, 20801209 and 6 more]; GSTP1 [PMID 8398164, 10051702, 10645887, 11694458, 17618502, 19460412 and 10 more]; HRH2 [PMID 9606035, 10051702]; HSD11B1 [PMID 10460758, 15877012, 16054388, 16751407, 22178014, 23264615 and 1 more]; IFNG [PMID 32487172]; IL13; IL1B [PMID 8398164, 10460758, 12548226, 15136573, 18759268, 23017228 and 1 more]; IL1F10 [PMID 10051702, 10645887, 11694458, 17618502, 19460412, 20801209 and 6 more]; IL1RN [PMID 10051702, 10645887, 11694458, 17618502, 19460412, 20801209 and 6 more]; IL4; IL6 [PMID 8398164, 10051702, 10645887, 11694458, 17618502, 19460412 and 9 more]; KCNQ1 [PMID 10051702, 10645887, 11694458, 17618502, 19460412, 20801209 and 6 more]; LHB [PMID 8263139, 16317058]; LTA4H [PMID 2827578, 15136573, 17371808, 20840853]; MIR149 [PMID 10051702, 10645887, 11694458, 17618502, 19460412, 20801209 and 6 more]; MPO [PMID 1666626, 17491020, 23559866, 26262998, 30204913]; MTHFR [PMID 9606035]; MUC1 [PMID 18346843, 30041514]; NAT2 [PMID 10051702, 10645887, 11694458, 17618502, 19460412, 20801209 and 6 more]; NR3C1 [PMID 10460758, 17716631]; NR3C2 [PMID 10460758, 16566900]; OXT [PMID 10460758, 16554389]; PIGR [PMID 23159501, 28355232]; POMC [PMID 2831029, 9881897, 10460758, 16551645, 21332028, 21396343 and 1 more].
CSF2 has its state changed by PON1 [PMID 9606035, 21329748, 21807078, 22414384, 31981688]; PRKAA2 [PMID 10051702, 10645887, 11694458, 17618502, 19460412, 20801209 and 6 more]; PRL [PMID 2943108, 16317058]; PSEN1 [PMID 10051702, 10645887, 11694458, 17618502, 19460412, 20801209 and 6 more]; PTH [PMID 15891005, 25773153]; PTPRD [PMID 10051702, 10645887, 11694458, 17618502, 19460412, 20801209 and 6 more]; SAMSN1 [PMID 23159501, 28355232]; SLC22A1 [PMID 15180920, 18346843, 24947867]; SLC22A3 [PMID 9344832, 15679717, 17920670]; SLC22A6 [PMID 10645887, 21244849]; SLC39A8 [PMID 18556457, 30572105]; SLCO1A2 [PMID 15180920, 18346843, 24947867]; SLCO1B1 [PMID 8398164, 10051702, 10645887, 11694458, 15180920, 17618502 and 12 more]; SLCO1B3 [PMID 10051702, 10645887, 11694458, 15180920, 17618502, 18346843 and 11 more]; SLCO2A1 [PMID 15180920, 18346843, 24947867]; SLCO2B1 [PMID 15180920, 18346843, 19211157, 20176623, 24947867]; SLCO5A1 [PMID 15180920, 18346843, 24947867]; SLURP1 [PMID 9606035, 24365495]; SMOX [PMID 17491020, 23707493, 30204913]; SOD1 [PMID 8398164, 19243126]; SOD2 [PMID 10051702, 10645887, 11694458, 17618502, 19460412, 20801209 and 6 more]; SP1 [PMID 18556457, 30572105]; SULT1A1 [PMID 23159501, 24307569]; TAB2 [PMID 10051702, 10645887, 11694458, 17618502, 19460412, 20801209 and 5 more]; TBX19 [PMID 10460758, 16390921].
CSF2 has its state changed by TNF [PMID 8398164, 29624745, 32487172]; TP63 [PMID 23159501, 25566987]; TRPV1 [PMID 10051702, 10645887, 11694458, 17618502, 19460412, 20801209 and 6 more]; UBE2E2 [PMID 10051702, 10645887, 11694458, 17618502, 19460412, 20801209 and 6 more]; VPS26A [PMID 10051702, 10645887, 11694458, 17618502, 19460412, 20801209 and 6 more]; XPC [PMID 10051702, 10645887, 11694458, 17618502, 19460412, 20801209 and 6 more].
CSF2 is affected by (1->3)-beta-D-glucan [PMID 12574323, 15191912, 17030235]; (S)-colchicine [PMID 18346843]; 1-nitropyrene [PMID 21540303]; 15-deoxy-delta(12,14)-prostaglandin J2 [PMID 12604364, 14998300]; 17beta-estradiol [PMID 30165855]; 17beta-hydroxy-5alpha-androstan-3-one [PMID 16317058]; 18alpha-glycyrrhetinic acid [PMID 10460758]; 2,2',4,4'-Tetrabromodiphenyl ether [PMID 19211157]; 2-(2-amino-3-methoxyphenyl)chromen-4-one [PMID 10645887, 19460412]; 4-nonylphenol [PMID 20194071]; 7-ketocholesterol [PMID 24895526]; Arsenic [PMID 32525701]; CH-223191 [PMID 29753051]; CHIR 99021 [PMID 35267148]; Dasatinib [PMID 17962511]; Docetaxel [PMID 18346843]; GW 4064 [PMID 26655953, 31437187]; HU-308 [PMID 34537380]; ML-7 [PMID 8471626]; N(alpha)-methyl-L-tryptophan [PMID 31054353]; N,N-dimethylacetamide [PMID 27782292]; N-acetyl-L-cysteine [PMID 10645887, 19460412, 26138014, 29753051]; Nicotine [PMID 9606035, 18082304]; Resveratrol [PMID 15180920, 15280659, 20801891, 23981542, 24707119, 24895526]; S-(1,2-dichlorovinyl)-L-cysteine [PMID 35811015].
CSF2 is affected by SB 203580 [PMID 10645887, 16908450]; Salmeterol xinafoate [PMID 9344832]; U-73122 [PMID 18346843]; U0126 [PMID 18346843]; Vincristine [PMID 23649840]; Zinc deficiency [PMID 16979875]; acetaldehyde [PMID 14619338]; acetylcholine [PMID 9606035]; acrolein [PMID 17491020, 30204913]; actinomycin D [PMID 9606035, 10645887]; aflatoxin B1 [PMID 22100608]; albuterol [PMID 15679717]; alclometasone dipropionate [PMID 11407316]; all-trans-retinoic acid [PMID 35267148]; alpha-naphthoflavone [PMID 20801209]; aluminium hydroxide [PMID 18390722]; aluminium oxide [PMID 15046894]; amphotericin B [PMID 28534445]; anthra[1,9-cd]pyrazol-6(2H)-one [PMID 19460412]; anthracene-1,8,9-triol [PMID 9628260]; apocynin [PMID 22414048]; aripiprazole [PMID 31476115]; aristolochic acid A [PMID 33212167]; asbestos [PMID 22398240]; atorvastatin [PMID 19482827].
CSF2 is affected by baicalein [PMID 10718847]; beclomethasone [PMID 7545059, 10460758, 10868704, 11167953, 11730731, 15679717]; benzene [PMID 11306435]; benzo[a]pyrene [PMID 11306435, 27901495, 32234424, 35870112]; betamethasone valerate [PMID 11407316]; bilirubin IXalpha [PMID 20196124]; bis(2-chloroethyl) sulfide [PMID 11083082, 17894541, 25102026]; bisphenol A [PMID 18007998, 31601247]; bleomycin A2 [PMID 18684396]; boric acid [PMID 27206737]; brefeldin A [PMID 18346843]; bromoacetate [PMID 19753638]; budesonide [PMID 7621058, 10460758, 10868704, 11730731]; cadmium atom [PMID 18082304]; cadmium dichloride [PMID 26138014, 30572105]; calcitriol [PMID 25458313, 25773153]; cannabidiol [PMID 31250491]; cannabinoid [PMID 31250491]; carvedilol [PMID 12722941]; columbamine [PMID 23124089]; cortisol [PMID 10460758, 10958685]; crocidolite asbestos [PMID 11250057, 24160326, 25757056, 29507420]; crotonaldehyde [PMID 17491020, 20471460]; cycloheximide [PMID 9606035, 10645887]; cytochalasin B [PMID 18346843].
CSF2 is affected by cytochalasin D [PMID 10645887]; desferrioxamine B [PMID 20801209, 21703343]; dexamethasone [PMID 10596698, 11730731, 12070353, 12077271, 14998300, 16908450 and 4 more]; diallyl trisulfide [PMID 34995734]; dihydroxyacetone [PMID 32506039]; dinitrogen [PMID 30711708]; doxorubicin [PMID 29803840]; ethyl acetate [PMID 11306435]; ethylene glycol bis(2-aminoethyl)tetraacetic acid [PMID 18346843]; fluticasone [PMID 10460758, 10868704, 11730731]; formaldehyde [PMID 18082304, 28937961]; formoterol fumarate [PMID 15679717]; gemcitabine [PMID 20531411]; genistein [PMID 10645887]; gold molecular entity [PMID 30096344, 34973136]; histamine [PMID 9606035, 9856766, 10051702]; hydrogen peroxide [PMID 11378323, 32949572]; hydroquinone [PMID 23559866]; indometacin [PMID 16984733]; ionomycin [PMID 17572062, 17685462]; iron(2+) sulfate (anhydrous) [PMID 21540303]; kaempferol [PMID 18346843]; leukotriene B4 [PMID 15136573]; leukotriene D4 [PMID 15947480]; lipopolysaccharide [PMID 11752025, 12604364, 15191912, 15712326, 16880258, 17051331 and 32 more].
CSF2 is affected by lipoteichoic acid [PMID 23981542]; luteolin [PMID 10718847]; malathion [PMID 37047231]; manganese(II) chloride [PMID 28539244]; methanol [PMID 11306435]; methylarsonous acid [PMID 20886546]; mometasone furoate [PMID 10460758]; monensin A [PMID 18346843]; nickel dichloride [PMID 17312168, 21569788]; nitrogen dioxide [PMID 8398164]; nocodazole [PMID 18346843]; octadecanoic acid [PMID 32347412]; ozone [PMID 26752192, 31476115]; paraquat [PMID 28090784, 36108500]; pentanal [PMID 20200221]; peptidoglycan [PMID 12574323, 15191912]; phenethyl isothiocyanate [PMID 20423518, 23724058]; phorbol 13-acetate 12-myristate [PMID 16979875, 17051331, 17572062, 17685462]; piperine [PMID 15531295]; poly(I:C) [PMID 35817128]; poly(amido amine) [PMID 23806026]; poly(ethylene) [PMID 15046894]; pomalidomide [PMID 15292067]; quartz [PMID 27917503]; quercetin [PMID 10718847, 15180920, 18346843].
CSF2 is affected by raloxifene hydrochloride [PMID 19059307]; silibinin [PMID 24707119]; silicon dioxide [PMID 21540303, 22300531, 23806026, 24211531, 25351596, 25895662 and 4 more]; silver molecular entity [PMID 30096344, 30711708]; sodium arsenite [PMID 8917704, 9219559, 9846968, 21281968, 23164666, 27427241 and 1 more]; sodium dichromate [PMID 17685462]; sodium dodecyl sulfate [PMID 11378323]; spironolactone [PMID 17051331]; sulfasalazine [PMID 17051331]; sulforaphane [PMID 16905640]; sunitinib [PMID 27560553]; tacrolimus hydrate [PMID 11407316]; tamoxifen [PMID 19059307]; testosterone [PMID 33359661]; thalidomide [PMID 17557286]; theophylline [PMID 10374451, 10596698, 12070353]; tipifarnib [PMID 22315502]; titanium dioxide [PMID 19464580, 19695317, 20005940, 23557971, 27760801, 30711708 and 1 more]; toluene 2,4-diisocyanate [PMID 16908450]; triamcinolone acetonide [PMID 10460758, 10868704]; trichostatin A [PMID 12070353]; triclosan [PMID 20507366]; troglitazone [PMID 19631733]; tubocurarine [PMID 9606035]; tyrphostin AG 1478 [PMID 16908450, 19460412, 22581348].
CSF2 is affected by urethane [PMID 18082304]; usnic acid [PMID 21953288, 22777745]; vanadyl sulfate [PMID 18684396]; wortmannin [PMID 23001822]; zearalenone [PMID 27757495]; zinc dichloride [PMID 21540303, 27427241]; zoledronic acid [PMID 24714768].
CSF2 is in a complex with H4C1; H4C11; H4C12; H4C13; H4C14; H4C15; H4C16; H4C2; H4C3; H4C4; H4C5; H4C6; H4C8; H4C9.